Regulon: SgaR2 regulon
Species: Bifidobacterium bifidum NCIMB 41171
Database: RegPrecise 3
Biological process: Ascorbate utilization
Effector: Ascorbate-6-phosphate
Regulator family: LacI
Regulator locus tag: BbifN4_010100009105
Regulog: SgaR2 - Bifidobacteriaceae
Regulator type: Transcription factor
Regulation mode: repressor
Size: 4 genes in 2 operons
Method: comparative genomics reconstruction; positions are relative to the first gene's start codon

Regulated operons:
Operon sgaA2-sgaB2-sgaT2
  Site: TTGAGAAATCGGTTTCCGGG at -137 (score 5.6)
  sgaA2 (BbifN4_010100009110): Ascorbate-specific PTS system, EIIA component (EC 2.7.1.69)
  sgaB2 (BbifN4_010100009115): Ascorbate-specific PTS system, EIIB component (EC 2.7.1.69)
  sgaT2 (BbifN4_010100009120): Ascorbate-specific PTS, EIIC component
Operon sgaR2
  Site: CCCGGAAACCGATTTCTCAA at -212 (score 5.6)
  sgaR2 (BbifN4_010100009105): Predicted transcriptional regulator of ascorbate utilization, LacI family
